EC 4.2.1.30: glycerol dehydratase (BRENDA) (part 3 of 3)
Reaction: glycerol = 3-hydroxypropanal + H2O

Xu, X.; Zhang, G.; Wang, L.; Ma, B.; Li, C. Quantitative analysis on inactivation and reactivation of recombinant glycerol dehydratase from Klebsiella pneumoniae XJPD-Li (2009), J. Mol. Catal. B, 56, 108-114.
Organisms: Klebsiella pneumoniae, Klebsiella pneumoniae XJPD-Li
Protein: dhaB3 (Q59475), A6NA24, A6NA25 (Q59475: small subunit, A6NA24: large subunit, A6NA25: small subunit) [Klebsiella pneumoniae, Klebsiella pneumoniae XJPD-Li]
Substrates and products: 1,2-propanediol -> propionaldehyde + H2O [Klebsiella pneumoniae, Klebsiella pneumoniae XJPD-Li]; glycerol -> 3-hydroxypropanal + H2O [Klebsiella pneumoniae, Klebsiella pneumoniae XJPD-Li]
Metals and ions: Mg2+ [Klebsiella pneumoniae]
Activators (+): ATP (is critical to the reactivation of glycerol dehydratase) [Klebsiella pneumoniae]; coenzyme B12 (is critical to the reactivation of glycerol dehydratase) [Klebsiella pneumoniae]
Inhibitors (-): glycerol (can inactive the glycerol dehydratase expressed in Escherichia coli quickly in 10 min. Can be effectively reactivated to 98.9% by 50 mM ATP, 10 mM Mg2+ and 0.003 mM coenzyme B12, respectively, when the ratio (w/w) of glycerol dehydratase to reactivation factor is 4:1. Activity of glycerol inactivated GDHt is easier to be recovered than that of O2-inactivated GDHt) [Klebsiella pneumoniae]; O2 (can inactive the glycerol dehydratase expressed in Escherichia coli quickly in 10 min. Can be effectively reactivated to 97.3% by 50 mM ATP, 10 mM Mg2+ and 0.003 mM coenzyme B12, respectively, when the ratio (w/w) of glycerol dehydratase to reactivation factor is 4:1. Activity of glycerol inactivated GDHt is easier to be recovered than that of O2-inactivated GDHt) [Klebsiella pneumoniae]
Specific activity: 0.299 µmol/min/mg (recombined glycerol dehydratase) [Klebsiella pneumoniae]
Function: physiological function (overexpressed glycerol dehydratase shows higher enzyme activity than that of wild-strain) [Klebsiella pneumoniae]
Subunits: x * 60702 + x * 21322 + x * 16101, alphabetagamma, sequence analysis [Klebsiella pneumoniae]
Molecular weight: 16101 Da (x * 60702 + x * 21322 + x * 16101, alphabetagamma, sequence analysis) [Klebsiella pneumoniae]; 21322 Da (x * 60702 + x * 21322 + x * 16101, alphabetagamma, sequence analysis) [Klebsiella pneumoniae]; 60702 Da (x * 60702 + x * 21322 + x * 16101, alphabetagamma, sequence analysis) [Klebsiella pneumoniae]
Cloning: plasmid PKRX-T bearing the gene of the dhaBCE double digested with EcoR I and Sac I, resulting 2.7 kb fragment containing the intact dhaBCE genes inserted into pET-28a (+) vector linearized with the same enzymes. Transformation of the ligation mixture (pET-28 (+) dhaBCE) into Escherichia coli BL21 (DE3) for overexpression [Klebsiella pneumoniae]
Names used: DhaBCE [Klebsiella pneumoniae]; GDHt [Klebsiella pneumoniae]; glycerol dehydratase [Klebsiella pneumoniae]

Zhang, G.; Xu, X.; Li, C.; Ma, B. Cloning, expression and reactivating characterization of glycerol dehydratase reactivation factor from Klebsiella pneumoniae XJPD-Li (2009), World J. Microbiol. Biotechnol., 25, 1947-1953.
Organisms: Klebsiella pneumoniae, Klebsiella pneumoniae XJPD-Li
Substrates and products: 1,2-propanediol -> propionaldehyde + H2O [Klebsiella pneumoniae, Klebsiella pneumoniae XJPD-Li]; glycerol -> 3-hydroxypropanal + H2O [Klebsiella pneumoniae, Klebsiella pneumoniae XJPD-Li]
Metals and ions: Mg2+ [Klebsiella pneumoniae]
Activators (+): ATP [Klebsiella pneumoniae]; coenzyme B12 [Klebsiella pneumoniae]; DhaF (glycerol dehydratase reactivation factor) [Klebsiella pneumoniae]; DhaG (glycerol dehydratase reactivation factor) [Klebsiella pneumoniae]
Inhibitors (-): glycerol (GDHt can be quickly reactivated by glycerol dehydratase reactivation factor to 98% in the presence of ATP, Mg2+ and coenzyme B12. In the first 10 min of the reactivation reaction, the average reactivation rate is 0.18 micromol/min for glycerol-inactivated GDHt) [Klebsiella pneumoniae]; O2 (GDHt can be quickly reactivated by glycerol dehydratase reactivation factor in the presence of ATP, Mg2+ and coenzyme B12. In the first 10 min of the reactivation reaction, the average reactivation rate is 0.12 micromol/min for O2-inactivated GDHt) [Klebsiella pneumoniae]
Cloning: pET-28a(+)-dhaBCEE expressed in Escherichia coli BL21 (DE3) [Klebsiella pneumoniae]
Names used: GDHt [Klebsiella pneumoniae]; glycerol dehydratase [Klebsiella pneumoniae]

Xu, X.; Zhang, G.; Lv, B.; Yuan, Y.; Li, C. Recombinant glycerol dehydratase from Klebsiella pneumonia XJPD-Li: induction optimization, purification and characterization (2011), Appl. Biochem. Microbiol., 47, 144-150.
Organisms: Klebsiella pneumoniae, Klebsiella pneumoniae XJPD-Li
Protein: A6NA24, A6NA25, dhaB3 (Q59475) (A6NA24: large subunit, gene dhaB; gene dhaB; A6NA25: medium subunit, gene dhaC; gene dhaC; dhaB3 (Q59475): gamma subunit, gene dhaB3 or dhaE; gene dhaB3 or dhaE) [Klebsiella pneumoniae, Klebsiella pneumoniae XJPD-Li]
Substrates and products: 1,2-ethanediol -> acetaldehyde + H2O [Klebsiella pneumoniae, Klebsiella pneumoniae XJPD-Li]; 1,2-propanediol -> propionaldehyde + H2O [Klebsiella pneumoniae, Klebsiella pneumoniae XJPD-Li]; glycerol -> 3-hydroxypropanal + H2O [Klebsiella pneumoniae, Klebsiella pneumoniae XJPD-Li]
Activators (+): coenzyme B12 (GDHt utilizes adenosylcobalamin, i.e. AdoCbl or CoB12, as a cofactor, Km is 10.03 nM) [Klebsiella pneumoniae]
KM: 0.48 mM for glycerol (pH 8.0, 37°C) [Klebsiella pneumoniae]; 1.43 mM for 1,2-propanediol (pH 8.0, 37°C) [Klebsiella pneumoniae]; 3.07 mM for 1,2-ethanediol (pH 8.0, 37°C) [Klebsiella pneumoniae]
Function: metabolism (GDHt is the key enzyme and catalyzes the rate limiting step for biotransformation from glycerol to 1,3-propanediol) [Klebsiella pneumoniae]
pH optimum: 8 (recombinant enzyme) [Klebsiella pneumoniae]
Temperature optimum: 45 °C (recombinant enzyme) [Klebsiella pneumoniae]
Temperature range: 37-45 °C (assay range) [Klebsiella pneumoniae]
Cloning: genes dhaBCE, recombinant expression of His6-tagged GDHt in Escherichia coli strain Bl21(DE3), optimization of IPTG inducting process for recombinant GDHt to increase specific activity and ratio of soluble form using 0.8 mM IPTG at 20°C for 3 h, method development, overview [Klebsiella pneumoniae]
Purification: recombinant His-tagged GDHt 2.11fold by nickel affinity chromatography and ultrafiltration [Klebsiella pneumoniae]
Names used: GDHt [Klebsiella pneumoniae]

Demick, J.M.; Lanzilotta, W.N. Radical SAM activation of the B12-independent glycerol dehydratase results in formation of 5-deoxy-5-(methylthio)adenosine and not 5-deoxyadenosine (2011), Biochemistry, 50, 440-442.
Organisms: Clostridium butyricum
Activators (+): glycerol dehydratase activating enzyme (glycerol dehydratase is activated by another enzyme termed the glycerol dehydratase activating enzyme, GD-AE, leading to formation of a glycyl radical. Formation of the glycyl radical requires a reduced iron-sulfur cluster, contained by GD-AE, and S-adenosyl-L-methionine. The GD-AE harbors adenosine and catalytic cluster (CX3CX2C) binding motifs, an additional [4Fe-4S] cluster binding motifs in the primary structure of the GD-AE and multiple Fe-S clusters that may or may not be spin-coupled); glycerol dehydratase requires strictly anoxic conditions; S-adenosyl-L-methionine (glycerol dehydratase requires S-adenosyl-L-methionine and strictly anoxic conditions)
Function: physiological function (radical S-adenosyl-L-methionine activation of the B12-independent glycerol dehydratase results in formation of 5-deoxy-5-(methylthio)adenosine and not 5-deoxyadenosine)

Escobar, A.J.; Castano, D.M. Classifying glycerol dehydratase by its functional residues and purifying selection in its evolution (2010), Bioinformation, 5, 173-176.
Organisms: Clostridium butyricum, Clostridium butyricum IBUN 158B
Protein: A9LAS8 (gene dhaB1) [Clostridium butyricum, Clostridium butyricum IBUN 158B]
Function: evolution (glycerol dehydratase is functionally characterised to two main groups, one is the vitamin B12-dependent and the other the B12-independent. Glycerol dehydratase evolutionary history and analysis of the functional residues responsible for type I divergence, enzyme phylogenetic tree topology with two clades, one for vitamin B12-dependent and the other for B12-independent class, overview) [Clostridium butyricum]; metabolism (glycerol dehydratase catalyses glycerol reductive conversion to 3-hydroxypropanaldehyde, the first step required for the microbial conversion of glycerol to 1,3-propanodiol) [Clostridium butyricum]
Cloning: two classes of glycerol dehydratase in the organism, phylogenetic analysis, overview [Clostridium butyricum]

Qi, X.; Deng, W.; Wang, F.; Guo, Q.; Chen, H.; Wang, L.; He, X.; Huang, R. Molecular cloning, co-expression, and characterization of glycerol dehydratase and 1,3-propanediol dehydrogenase from Citrobacter freundii (2013), Mol. Biotechnol., 54, 469-474.
Organisms: Citrobacter freundii, Citrobacter freundii AS1.1732
Protein: A8CH84, A8CH91, A8CH95 (large, middle and small subunit) [Citrobacter freundii, Citrobacter freundii AS1.1732]
Natural substrates and products: glycerol -> 3-hydroxypropanal + H2O (best substrate) [Citrobacter freundii, Citrobacter freundii AS1.1732]
Substrates and products: propane-1,2-diol -> ? [Citrobacter freundii, Citrobacter freundii AS1.1732]
KM: 0.25 mM for Propane-1,2-diol (at pH 8.5 and 45°C) [Citrobacter freundii]; 0.59 mM for glycerol (at pH 8.5 and 45°C) [Citrobacter freundii]
Specific activity: 21.2 µmol/min/mg (crude extract, at pH 8.5 and 45°C) [Citrobacter freundii]; 91.9 µmol/min/mg (after 4.3fold purification, at pH 8.5 and 45°C) [Citrobacter freundii]
Subunits: x * 61000 + x * 22000 + x * 16000, SDS-PAGE [Citrobacter freundii]
Molecular weight: 16000 Da (x * 61000 + x * 22000 + x * 16000, SDS-PAGE) [Citrobacter freundii]; 22000 Da (x * 61000 + x * 22000 + x * 16000, SDS-PAGE) [Citrobacter freundii]; 61000 Da (x * 61000 + x * 22000 + x * 16000, SDS-PAGE) [Citrobacter freundii]
pH optimum: 8.5 [Citrobacter freundii]
pH range: 7-9.5 (the relative enzyme activity at pH values ranging from 7.0 to 9.5 is over 80%. Activity drops dramatically when the pH value is higher than 9.5) [Citrobacter freundii]
Thermal stability: 45 °C (activity is lost dramatically at temperatures above 45°C) [Citrobacter freundii]
Cloning: expressed in Escherichia coli JM109 cells [Citrobacter freundii]
Purification: Ni-NTA agarose column chromatography and Sephacryl S-300 gel filtration [Citrobacter freundii]
Names used: DhaB (large subunit) [Citrobacter freundii]; DhaC (middle subunit) [Citrobacter freundii]; DhaE (small subunit) [Citrobacter freundii]; GDHt [Citrobacter freundii]

Qi, X.; Guo, Q.; Wei, Y.; Xu, H.; Huang, R. Enhancement of pH stability and activity of glycerol dehydratase from Klebsiella pneumoniae by rational design (2012), Biotechnol. Lett., 34, 339-346.
Organisms: Klebsiella pneumoniae, Klebsiella pneumoniae 10018
Protein: gldA (A8CIU9) (large subunit) [Klebsiella pneumoniae, Klebsiella pneumoniae 10018]
Natural substrates and products: glycerol -> 3-hydroxypropanal + H2O [Klebsiella pneumoniae, Klebsiella pneumoniae 10018]
Substrates and products: pentane-1,2-diol -> ? [Klebsiella pneumoniae, Klebsiella pneumoniae 10018]
KM: 0.2 mM for pentane-1,2-diol (mutant enzyme KpG525, at pH 6.0 and 37°C) [Klebsiella pneumoniae]; 0.2 mM for pentane-1,2-diol (mutant enzyme KpG60, at pH 6.0 and 37°C) [Klebsiella pneumoniae]; 0.24 mM for pentane-1,2-diol (wild type enzyme, at pH 6.0 and 37°C) [Klebsiella pneumoniae]; 0.6 mM for glycerol (wild type enzyme, at pH 6.0 and 37°C) [Klebsiella pneumoniae]; 0.6 mM for glycerol (mutant enzyme KpG525, at pH 6.0 and 37°C) [Klebsiella pneumoniae]; 0.7 mM for glycerol (mutant enzyme KpG60, at pH 6.0 and 37°C) [Klebsiella pneumoniae]
kcat: 200 s-1 for pentane-1,2-diol (wild type enzyme, at pH 6.0 and 37°C) [Klebsiella pneumoniae]; 250 s-1 for pentane-1,2-diol (mutant enzyme KpG60, at pH 6.0 and 37°C) [Klebsiella pneumoniae]; 310 s-1 for pentane-1,2-diol (mutant enzyme KpG525, at pH 6.0 and 37°C) [Klebsiella pneumoniae]; 430 s-1 for glycerol (wild type enzyme, at pH 6.0 and 37°C) [Klebsiella pneumoniae]; 460 s-1 for glycerol (mutant enzyme KpG60, at pH 6.0 and 37°C) [Klebsiella pneumoniae]; 890 s-1 for glycerol (mutant enzyme KpG525, at pH 6.0 and 37°C) [Klebsiella pneumoniae]
kcat/KM: 660 mM-1 s-1 for glycerol (mutant enzyme KpG60, at pH 6.0 and 37°C) [Klebsiella pneumoniae]; 710 mM-1 s-1 for glycerol (wild type enzyme, at pH 6.0 and 37°C) [Klebsiella pneumoniae]; 840 mM-1 s-1 for pentane-1,2-diol (wild type enzyme, at pH 6.0 and 37°C) [Klebsiella pneumoniae]; 1200 mM-1 s-1 for pentane-1,2-diol (mutant enzyme KpG60, at pH 6.0 and 37°C) [Klebsiella pneumoniae]; 1400 mM-1 s-1 for glycerol (mutant enzyme KpG525, at pH 6.0 and 37°C) [Klebsiella pneumoniae]; 1500 mM-1 s-1 for pentane-1,2-diol (mutant enzyme KpG525, at pH 6.0 and 37°C) [Klebsiella pneumoniae]
Subunits: heterohexamer (2 * 62000 + 2 * 22000 + 2 * 16000, SDS-PAGE) [Klebsiella pneumoniae]
Molecular weight: 16000 Da (2 * 62000 + 2 * 22000 + 2 * 16000, SDS-PAGE) [Klebsiella pneumoniae]; 22000 Da (2 * 62000 + 2 * 22000 + 2 * 16000, SDS-PAGE) [Klebsiella pneumoniae]; 62000 Da (2 * 62000 + 2 * 22000 + 2 * 16000, SDS-PAGE) [Klebsiella pneumoniae]
pH optimum: 8.5 [Klebsiella pneumoniae]
Temperature optimum: 45 °C [Klebsiella pneumoniae]
Cloning: expressed in Escherichia coli XL10-Gold cells [Klebsiella pneumoniae]
Purification: Ni-nitrilotriacetate agarose affinity column chromatography and Sephacryl S-300 gel filtration [Klebsiella pneumoniae]
Names used: GDHt [Klebsiella pneumoniae]; KpG [Klebsiella pneumoniae]

Liu, Y.; Gallo, A.A.; Xu, W.; Bajpai, R.; Florian, J. CH…pi interactions do not contribute to hydrogen transfer catalysis by glycerol dehydratase (2011), J. Phys. Chem. A, 115, 11162-11166.
Organisms: Clostridium butyricum
Natural substrates and products: glycerol -> 3-hydroxypropanal + H2O
Names used: GDH

Feliks, M.; Ullmann, G.M. Glycerol dehydratation by the B12-independent enzyme may not involve the migration of a hydroxyl group: a computational study (2012), J. Phys. Chem. B, 116, 7076-7087.
Organisms: Clostridium butyricum
Protein: dhaB1 (Q8GEZ8)
Natural substrates and products: glycerol -> 3-hydroxypropanal + H2O
Names used: B12-independent GDH

Lim, H.G.; Noh, M.H.; Jeong, J.H.; Park, S.; Jung, G.Y. Optimum rebalancing of the 3-hydroxypropionic acid production pathway from glycerol in Escherichia coli (2016), ACS Synth. Biol., 5, 1247-1255 .
Organisms: Klebsiella pneumoniae
Protein: dhaB1 (Q59476), gldB (O08505), dhaB3 (Q59475) (Q59476: alpha-subunit, O08505: beta-subunit, Q59475: gamma-subunit)
Cofactors: coenzyme B12 (dependent on)
Function: metabolism (3-hydroxypropionic acid production pathway from glycerol)
Application: synthesis (synthesis of 3-hydroxypropionic acid. UTR engineering is used to maximally increase the activities of glycerol dehydratase and aldehyde dehydrogenase for the high conversion of glycerol to 3-hydroxypropionic acid. Thereafter, the activity of glycerol dehydratase is precisely controlled to avoid the accumulation of 3-hydroxypropionaldehyde by varying expression of dhaB1, a gene encoding a main subunit of glycerol dehydratase. The optimally balanced Escherichia coli HGL_DBK4 shows a substantially enhanced 3-hydroxypropionic acid titer and productivity compared with the parental strain. The yield on glycerol is 0.97 g 3-hydroxypropionic acid/g glycerol, in a fed-batch experiment)
Names used: GDHt

Jiang, W.; Li, W.; Hong, Y.; Wang, S.; Fang, B. Cloning, expression, mutagenesis library construction of glycerol dehydratase, and binding mode simulation of its reactivase with ligands (2016), Appl. Biochem. Biotechnol., 178, 739-752 .
Organisms: Klebsiella pneumoniae, Klebsiella pneumoniae DSM 2026
Protein: dhaB1 (Q59476), gldB (O08505), dhaB3 (Q59475) (Q59476: alpha-subunit, O08505: beta-subunit, Q59475: gamma-subunit) [Klebsiella pneumoniae, Klebsiella pneumoniae DSM 2026]
Cloning: the enzymes of pET-32a-gldABC (for cellular expression) and pET-22b-gldABC (for extracellular expression) are 6.8 and 3.2 U/mg, about six and three times that of the wild type enzyme, respectively. The empty expression plasmid pET-32a-gldAC containing no gldB is under construction to ligate a mutagenesis fragment of the gldB to construct a mutagenesis library [Klebsiella pneumoniae]
Application: synthesis (glycerol dehydratase is a key and rate-limiting enzyme in the bioconversion process of glycerol to 3-hydroxypropionaldehyde, which is further reduced to 1,3-propanediol by 1,3-propanediol dehydrogenase. 3-Hydroxypropionaldehyde is an important chemical industry material, being a potent bacterial inhibitor and precursor in the production of numerous industrial chemicals, such as 1,3-propanediol) [Klebsiella pneumoniae]
Names used: GDHt [Klebsiella pneumoniae]

Durgapal, M.; Kumar, V.; Yang, T.H.; Lee, H.J.; Seung, D.; Park, S. Production of 1,3-propanediol from glycerol using the newly isolated Klebsiella pneumoniae J2B (2014), Bioresour. Technol., 159, 223-231 .
Organisms: Klebsiella pneumoniae, Klebsiella pneumoniae J2B
Protein: dhaB1 (Q59476), gldB (O08505), dhaB3 (Q59475) (Q59476: alpha-subunit, O08505: beta-subunit, Q59475: gamma-subunit) [Klebsiella pneumoniae, Klebsiella pneumoniae J2B]
Cofactors: coenzyme B12 (dependent on) [Klebsiella pneumoniae]
Application: synthesis (glycerol dehydratase is a key enzyme for the production of 1,3-propanediol in soluble cell extract. Klebsiella pneumoniae J2B shows a high potential for the production of 1,3-propanediol from glycerol. Optimization of the culture conditions and the elimination of lactate synthesis improves 1,3-propanediol production significantly) [Klebsiella pneumoniae]

Hong, E.; Kim, J.; Ha, S.; Ryu, Y. Improved 1,3-propanediol production by Escherichia coli from glycerol due to co-expression of glycerol dehydratase reactivation factors and succinate addition (2015), Biotechnol. Bioprocess Eng., 20, 849-855 .
Organisms: Klebsiella pneumoniae
Protein: dhaB1 (Q59476) (AND O08505 AND Q59475 Q59476: alpha-subunit, O08505: beta-subunit, Q59475: gamma-subunit)
Substrates and products: glycerol -> 3-hydroxypropanal + H2O
Cloning: a synthetic pathway 1,3-propanediol production pathway is introduced in recombinant Escherichia coli consisting of glycerol dehydratase complex (dhaB123) and glycerol dehydratase reactivation factors (gdrAB) from Klebsiella pneumoniae and 1,3-propanediol oxidoreductase isoenzyme (yqhD) from Escherichia coli Klebsiella pneumoniae
Application: synthesis Escherichia coli is engineered to produce 1,3-propanediol from glycerol, an inexpensive carbon source. This is done by introducing a synthetic 1,3-propanediol production pathway in recombinant Escherichia coli consisting of glycerol dehydratase complex (dhaB123) and glycerol dehydratase reactivation factors (gdrAB) from Klebsiella pneumoniae and 1,3-propanediol oxidoreductase isoenzyme (yqhD) from Escherichia coli. When 10 mM succinate is added to the medium, the titer of 1,3-propanediol and the glycerol consumption increase to 9.9 and 23.84 g/l, respectively. In addition, the ratio of NADH to NAD+ increases by 43%. Succinate addition is a promising route for the biotechnological production of NADH-dependent microbial metabolites Klebsiella pneumoniae

Maddock, D.J.; Gerth, M.L.; Patrick, W.M. An engineered glycerol dehydratase with improved activity for the conversion of meso-2,3-butanediol to butanone (2017), Biotechnol. J., 12, 1700480 .
Organisms: Klebsiella pneumoniae
Protein: dhaB1 (Q59476), gldB (O08505), dhaB3 (Q59475) (Q59476: alpha-subunit, O08505: beta-subunit, Q59475: gamma-subunit)
Substrates and products: (R)-1,2-propanediol -> propionaldehyde + H2O; meso-2,3-butanediol -> butanone + H2O
KM: 0.5 mM for (R)-1,2-Propanediol (37°C, pH 7.0, linked complex of the fusion protein of alpha- and beta-subunits and the gamma subunit); 0.7 mM for meso-2,3-butanediol (37°C, pH 7.0, mutant enzyme T200S); 2.6 mM for meso-2,3-butanediol (37°C, pH 7.0, linked complex of the fusion protein of alpha- and beta-subunits and the gamma subunit)
kcat: 3.4 s-1 for meso-2,3-butanediol (37°C, pH 7.0, linked complex of the fusion protein of alpha- and beta-subunits and the gamma subunit); 3.6 s-1 for meso-2,3-butanediol (37°C, pH 7.0, mutant enzyme T200S); 200 s-1 for (R)-1,2-Propanediol (37°C, pH 7.0, linked complex of the fusion protein of alpha- and beta-subunits and the gamma subunit)
kcat/KM: 5.1 mM-1 s-1 for meso-2,3-butanediol (37°C, pH 7.0, mutant enzyme T200S); 130 mM-1 s-1 for meso-2,3-butanediol (37°C, pH 7.0, linked complex of the fusion protein of alpha- and beta-subunits and the gamma subunit); 390 mM-1 s-1 for (R)-1,2-Propanediol (37°C, pH 7.0, linked complex of the fusion protein of alpha- and beta-subunits and the gamma subunit)
Variants: the linked complex of the fusion protein of alpha- and beta-subunits and the gamma subunit shows a 20°C increase in its temperature optimum; T200S (4fold increase in catalytic efficiency of meso-2,3-butanediol dehydration)
Subunits: hexamer (alpha,beta,gamma)
Temperature optimum: 37 °C (optimum temperature (Topt) for the unlinked enzyme); 57 °C (linked complex of the fusion protein of alpha- and beta-subunits and the gamma subunit)
Temperature range: 37-57 °C (37°C: about 60% of maximal activity, 57°C: optimum, linked complex of the fusion protein of alpha- and beta-subunits and the gamma subunit)
Application: synthesis (synthesis of butanone)
Names used: KpGDHt

Jiang, W.; Wang, S.; Yang, Z.; Fang, B. B12-independent glycerol dehydratase and its reactivase from Clostridia butyricum Optimizing cloning by uniform design logic (2015), Eng. Life Sci., 15, 519-524 .
Organisms: Clostridium butyricum
Protein: dhaB1 (Q8GEZ8) (dhaB1 (Q8GEZ8): AND Q8GEZ7 Q8GEZ8: gene dhaB1, Q8GEZ7: gene dhaB2; VPI 1718 Q8GEZ8 AND Q8GEZ7 Q8GEZ8: gene dhaB1, Q8GEZ7: gene dhaB2)
Cofactors: cloning of B12-independent glycerol dehydratase
Cloning: cloning of B12-independent glycerol dehydratase and its reactivase from Clostridium butyricum VPI1718, and expression in Escherichia coli BL21 (DE3). The activity of glycerol dehydratase activity is six times higher than in Clostridium butyricum Clostridium butyricum
Application: synthesis enzymatic production of 1,3-propanediol, which is a compound of great potential application in many synthesis reactions, in particular as a monomer for polycondensations to produce polyethers, polyurethanes, and polyesters. An optimal PCR system is developed for effective and reproducible PCR amplification of unknown long gene segments from the genome. Using this method, a new glycerol dehydratase is obtained, which eliminates the need for coenzyme B12. This reduces the cost of 1,3-propanediol production from renewable resources
Names used: B12-independent glycerol dehydratase; GDHt

Park, E.S.; Park, S.; Shin, J.S. Spectrophotometric assay for sensitive detection of glycerol dehydratase activity using aldehyde dehydrogenase (2017), J. Biosci. Bioeng., 123, 528-533 .
Organisms: Klebsiella pneumoniae, Klebsiella pneumoniae DSM 2026
Protein: dhaB1 (Q59476), gldB (O08505), dhaB3 (Q59475) (Q59476: alpha-subunit, O08505: beta-subunit, Q59475: gamma-subunit) [Klebsiella pneumoniae, Klebsiella pneumoniae DSM 2026]
Substrates and products: glycerol -> 3-hydroxypropanal + H2O [Klebsiella pneumoniae, Klebsiella pneumoniae DSM 2026]
KM: 0.73 mM for glycerol (pH 7.0, 22°C) [Klebsiella pneumoniae]
kcat: 400 s-1 for glycerol (pH 7.0, 22°C) [Klebsiella pneumoniae]
Specific activity: spectrophotometric assay for the sensitive measurement of the glycerol dehydratase activity with a sub-nanomolar limit of detection. The assay method employs aldehyde dehydrogenase as a reporter enzyme, so the readout of the glycerol dehydratase activity is recorded at 340 nm as an increase in UV absorbance which results from NADH generation accompanied by oxidation of 3-hydroxypropionaldehyde to 3-hydroxypropionic acid. The glycerol dehydratase assay is performed under the reaction conditions where the aldehyde dehydrogenase activity overwhelms the GDHt activity (i.e., 50fold higher activity of aldehyde dehydrogenase relative to glycerol dehydratase activity), affording sensitive detection of glycerol dehydratase with 360 pM limit of detection [Klebsiella pneumoniae]
Cloning: expression of the dhaB gene in Escherichia coli BL21(DE3) [Klebsiella pneumoniae]
Names used: GDHt [Klebsiella pneumoniae]

Sankaranarayanan, M.; Seol, E.; Kim, Y.; Chauhan, A.S.; Park, S. Measurement of crude-cell-extract glycerol dehydratase activity in recombinant Escherichia coli using coupled-enzyme reactions (2017), J. Ind. Microbiol. Biotechnol., 44, 477-488 .
Organisms: Klebsiella pneumoniae
Protein: dhaB1 (Q59476), gldB (O08505), dhaB3 (Q59475) (Q59476: alpha-subunit, O08505: beta-subunit, Q59475: gamma-subunit)
Specific activity: a reliable, enzyme-coupled assay for measuring glycerol dehydratase activity in crude-cell extract is developed using 1,2-propanediol as the substrate. In the assay, 1,2-propanediol is converted to propionaldehyde, which is quickly converted to 1-propionic acid by aldehyde dehydrogenase (with the production of NADH) or to 1-propanol by yeast alcohol dehydrogenase (with the consumption of NADH). The change in NADH concentration, as monitored at 340 nm spectrophotometrically, manifested as a straight line for 3 min, from which the glycerol dehydratase activity can be determined. The assay method should prove to be applicable to recombinant strains developed for the production of 3-hydroxypropionic acid and/or 1,3-propanediol from glycerol
Names used: GDHt

Tokuyama, K.; Ohno, S.; Yoshikawa, K.; Hirasawa, T.; Tanaka, S.; Furusawa, C.; Shimizu, H. Increased 3-hydroxypropionic acid production from glycerol, by modification of central metabolism in Escherichia coli (2014), Microb. Cell Fact., 13, 64 .
Organisms: Klebsiella pneumoniae
Protein: dhaB1 (Q59476), gldB (O08505), dhaB3 (Q59475) (Q59476: alpha-subunit, O08505: beta-subunit, Q59475: gamma-subunit)
Substrates and products: glycerol -> 3-hydroxypropanal + H2O
Function: metabolism (the enzyme is involved in the 3-hydroxypropionic acid biosynthetic pathway)
Cloning: expression in Escherichia coli, which does not possess the 3-hydroxypropionic acid biosynthetic pathway
Application: synthesis (7.4fold increased production of 3-hydroxypropionic acid from glycerol in the DELTAtpiA DELTAzwf DELTAyqhD Escherichia coli strain by the expression of glycerol dehydratase from Klebsiella pneumoniae and aldehyde dehydrogenase)

Dishisha, T.; Pereyra, L.P.; Pyo, S.H.; Britton, R.A.; Hatti-Kaul, R. Flux analysis of the Lactobacillus reuteri propanediol-utilization pathway for production of 3-hydroxypropionaldehyde, 3-hydroxypropionic acid and 1,3-propanediol from glycerol (2014), Microb. Cell Fact., 13, 76 .
Organisms: Limosilactobacillus reuteri, Limosilactobacillus reuteri DSM 20016
Protein: Lreu_1747 (A5VMB2) [Limosilactobacillus reuteri, Limosilactobacillus reuteri DSM 20016]
Application: synthesis (industrial production of 3-hydroxypropionic acid, 3-hydroxypropionaldehyde and 1,3-propanediol. Lactobacillus reuteri DSM 20016 is amenable to metabolic engineering and a wide variety of methods for its genetic manipulation are available. Engineering of the pdu operon to increase the glycerol-utilization rate is a good strategy to increase specific production rates, and further manipulation could render a robust strain for industrial applications) [Limosilactobacillus reuteri]